C9orf43
Organism: Homo sapiens
Identifier: Q8TAL5
Protein name: Uncharacterized protein C9orf43

Regulation collected from pathway and interaction resources:
MYC (Myc proto-oncogene protein) induces transcription of C9orf43 [DoRothEA-A, ENCODE-proximal, HTRI, HTRIdb, RegNetwork, TRED, DoRothEA confidence A; PMID 12747840]

Intercellular roles and location: intracellular